Lpar3 (MGI:MGI:1929469)
GO-CAM causal activity model. Organism: Mus musculus.

Annotated activities:
- Lpar3 acts causally upstream of or within bleb assembly (occurs in osteoblast) [genetic interaction: PMID 17135244]
- Lpar3 acts causally upstream of or within positive regulation of collateral sprouting [mutant phenotype: PMID 22465231]
- Lpar3 acts causally upstream of or within G protein-coupled receptor signaling pathway (occurs in hippocampus; occurs in CNS neuron (sensu Vertebrata)) [mutant phenotype: PMID 22465231]
- Lpar3 acts causally upstream of or within positive regulation of MAPK cascade [direct assay: PMID 15755723]
Other statements:
- Lpar3 (located in axon (part of hippocampus; part of CNS neuron (sensu Vertebrata))) [direct assay: PMID 22465231]